MNXR120506: reaction in the MetaNetX namespace

Reaction: NAD(P) + dimeric 9-hydroxyrubrofusarin + 2 H2O = NAD(P)H + 2 9-hydroxyrubrofusarin + O2
Not balanced or not checked.
EC numbers: 1.14.19

The same reaction in each source database:
- MetaCyc RXN-16925: 2 9-hydroxyrubrofusarin + dioxygen + NAD(P)H + H+ => dimeric 9-hydroxyrubrofusarin + NAD(P)+ + 2 H2O
- ModelSEED rxn47465: O2 + 2 H+ + NADH-P-OR-NOP + 2 9-hydroxyrubrofusarin = 2 H2O + NAD-P-OR-NOP + dimeric 9-hydroxyrubrofusarin
